Fes
Mus musculus, iPTMnet

Note: the organism is that of the substrates

Substrates (phosphorylation sites) (1):
- Fes (Fes proto-oncogene, tyrosine kinase): Y713 (UniProt); PMID 17947660
